Reaction: H2O2 + 2 3,5-Diiodo-L-tyrosine <-> 2 H2O + L-Thyroxine + 2-Aminoacrylate (SABIO-RK)